Ortholog: fatty-acyl-CoA synthase
KEGG ortholog K00666
EC: 6.2.1.-

[Functional classification]
* KEGG Orthology (KO) > Brite Hierarchies > Protein families: metabolism > Lipid biosynthesis proteins
* Lipid biosynthesis proteins > Acyl-CoA ligase > Unknown

[Genes in model organisms]
* Bacillus subtilis subsp. subtilis 168: yngI
* Mycobacterium tuberculosis H37Rv: fadD5, fadD8, pks16, fadD6, fadD1, fadD31, fadD35, fadD17
* Pseudomonas aeruginosa PAO1: PA2557, PA3860

[Cross-references]
* COG: COG0318
